SynGO synapse annotation of Oprk1
GO-CAM causal activity model. Organism: Rattus norvegicus.
Rationale: The paper examines the localization of kappa-type opioid receptor in dopaminergic terminals at the nucleus Accumbens using electron microscopic immunocytochemistry. Figure 1, 2 and 3 present immunoreactivities for kappa-type opioid receptors in axon terminals, partially localizing to DAT immunoreactivities (quantified in figure 1). The immunostaining is found at the axonal plasma membrane and at the membrane of small SVs. 2/7/2018 Pim - Based on the known transmembrane topology of the protein, the "integral component of ... membrane" term was chosen.. Experimental description: 'Rats were anesthetized with 100 mg/kg i.p. sodium pentobarbital and perfused through the ascending aorta with 1) 10 ml of heparin (1,000 U/ml) in saline; 2) 50 ml of 3.75% acrolein (Polysciences, Warrington, PA)'

Annotated activities:
1. activity of Oprk1 [PMID 11746715]
   occurs in: presynaptic membrane (part of striatum) [PMID 11746715]

Gene products: Oprk1